Reaction: a large peptide (>20 AA) = a small peptide
Not balanced or not checked.

The same reaction in each source database:
- ModelSEED: Large-peptides = Small-peptides

Names: RXN-11199.c

Source identifiers: ModelSEED rxn21488
MetaNetX MNXR175959
